MNXR197042: reaction in the MetaNetX namespace

Reaction: NADH (MNXM10) + 2-oxindole-3-acetate (MNXM1363657) + 2 H(+) (MNXM1) + O2 (MNXM735438) = 1H-Indole-3-acetic acid, 2,3-dihydro-3-hydroxy-2-oxo- (MNXM4577) + NAD(+) (MNXM8) + H2O (WATER)
Mass and charge balanced.
Compounds:
- NADH (MNXM10; chebi:57945), C21H27N7O14P2, charge -2, SMILES NC(=O)C1=CN([C@@H]2O[C@H](COP(=O)([O-])OP(=O)([O-])OC[C@H]3O[C@@H](N4C=NC5=C4N=CN=C5N)[C@H](O)[C@@H]3O)[C@@H](O)[C@H]2O)C=CC1
- 2-oxindole-3-acetate (MNXM1363657; chebi:188445), C10H8NO3, charge -1, SMILES O=C([O-])CC1C(=O)NC2=C1C=CC=C2
- H(+) (MNXM1; mnx:PROTON), H, charge 1, SMILES [H+]
- O2 (MNXM735438; chebi:15379), O2, charge 0, SMILES O=O
- 1H-Indole-3-acetic acid, 2,3-dihydro-3-hydroxy-2-oxo- (MNXM4577; chebi:181565), C10H9NO4, charge 0, SMILES O=C(O)CC1(O)C(=O)NC2=C1C=CC=C2
- NAD(+) (MNXM8; chebi:57540), C21H26N7O14P2, charge -1, SMILES NC(=O)C1=CC=C[N+]([C@@H]2O[C@H](COP(=O)([O-])OP(=O)([O-])OC[C@H]3O[C@@H](N4C=NC5=C4N=CN=C5N)[C@H](O)[C@@H]3O)[C@@H](O)[C@H]2O)=C1
- H2O (WATER; mnx:WATER), H2O, charge 0, SMILES [H]O[H]

The same reaction in each source database:
- ModelSEED rxn48004: NADH + O2 + H+ + (2-hydroxy-1H-indol-3-yl)acetate = H2O + NAD + 3-OH-2-oxindole-3-acetate
